Flame Retardants
Pimephales promelas, Comparative Toxicogenomics Database, MeSH D005411

Flame Retardants results in decreased expression of mRNA:
- KLF9, THRB (PMID 19079722)

Flame Retardants results in increased expression of mRNA:
- THRA, TSHB (PMID 19079722)
